MNXR155857: DM 3dhlchol(c)

Reaction: 3-dehydro-Lithocholate [side 1] = 3-dehydro-Lithocholate [side 2]
Mass and charge balanced. Transport between compartments.

The same reaction in each source database:
- BiGG DM_3dhlchol_c (DM 3dhlchol(c)): 3-dehydro-Lithocholate [model boundary] = 3-dehydro-Lithocholate [cytosol]
- BiGG EX_3dhlchol_e (EX 3dhlchol(e)): 3-dehydro-Lithocholate [model boundary] = 3-dehydro-Lithocholate [extracellular]
